MNXR101006: L-alanyl-L-glutamate transport in via proton symport (periplasm)

Reaction: PMF [side 1] + L-alanyl-L-glutamate [side 1] = PMF [side 2] + L-alanyl-L-glutamate [side 2]
Mass and charge balanced. Transport between compartments.

The same reaction in each source database:
- BiGG LALALGLUtpp (L-alanyl-L-glutamate transport in via proton symport (periplasm)): L-alanine-L-glutamate [cytosol] + H+ [cytosol] = L-alanine-L-glutamate [periplasm] + H+ [periplasm]
- Rhea 35131: L-alanyl-L-glutamate(out) + H(+)(out) = L-alanyl-L-glutamate(in) + H(+)(in)
